MNXR205270: reaction in the MetaNetX namespace

Reaction: 6-oxoprostaglandin F1alpha = prostaglandin I2(1-) + H(+) + H2O
Mass and charge balanced.
Compounds:
- 6-oxoprostaglandin F1alpha (MNXM1103704; chebi:28158), C20H34O6, charge 0, SMILES CCCCC[C@H](O)/C=C/[C@@H]1[C@@H](CC(=O)CCCCC(=O)O)[C@@H](O)C[C@H]1O
- prostaglandin I2(1-) (MNXM1560735; vmhM:prostgi2), C20H31O5, charge -1, SMILES CCCCC[C@H](O)/C=C\[C@@H]1[C@H]2C/C(=C/CCCC(=O)[O-])O[C@H]2C[C@H]1O
- H(+) (MNXM1; mnx:PROTON), H, charge 1, SMILES [H+]
- H2O (WATER; mnx:WATER), H2O, charge 0, SMILES [H]O[H]

The same reaction in each source database:
- VMH HMR_1318: 6-oxo-prostaglandin F1alpha => Water + prostaglandin I2(1-)
- VMH RE2958C: Water + prostaglandin I2(1-) => 6-oxo-prostaglandin F1alpha
